A KEGG ortholog group

## Pathways
  Two-component system (map02020)

## Functional classification
  KEGG Orthology (KO) > Brite Hierarchies > Protein families: signaling and cellular processes > Two-component system
  Two-component system > NtrC family > PgtB-PgtA (phosphoglycerate transport)

This ortholog is two-component system, NtrC family, phosphoglycerate transport system response regulator PgtA.
KEGG ortholog K08476
Symbol: pgtA

## Cross-references
  COG: COG2204
  GO: 0000156

## References
  Niu S et al. Salmonella typhimurium pgtB mutants conferring constitutive expression of phosphoglycerate transporter pgtP independent of pgtC. J Bacteriol 177:4297-302 (1995) PMID:7635815
  Yang YL et al. Identification of the products and nucleotide sequences of two regulatory genes involved in the exogenous induction of phosphoglycerate transport in Salmonella typhimurium. J Bacteriol 170:4299-303 (1988) PMID:2842311
